Pathway figure: UPRmt signal transduction pathway in mammals and worms
Paper: Mitochondrial quality control pathways as determinants of metabolic health. Ntsiki M. Held, et al. Bioessays. 2015 Aug;37(8):867-876. PMC5053262, Figure 1
Automatic matches of the figure's words to Homo sapiens gene names (unchecked): UBL5, CLPP, EBP, ELF2

Caption: UPRmt signal transduction pathway in mammals and worms. Upon mitochondrial proteotoxic stress, CLPP‐1 activity is required to induce UPRmt. In C. elegans, peptides processed by CLPP‐1 are exported into the cytosol by the transporter protein HAF‐1 and attenuate mitochondrial protein import. Consequently, the transcription factor ATFS‐1, which would normally be degraded in the matrix by Lon protease, accumulates in the cytosol. Upon accumulation, ATFS‐1 translocates to the nucleus together with DVE‐1 and UBL‐5 to activate UPRmt responsive genes. Protein translation can be attenuated in a complementary pathway that depends on ROS signaling. In mammals, it is not completely clear how the signal is propagated to the nucleus. ClpP activity is also required for mammalian UPRmt induction, although the putative transporter protein (HAF‐1 ortholog) is yet to be identified. Furthermore, it involves attenuation of mitochondrial import through YME1L1‐mediated degradation of TIM23 component (TIM17A). Activation of JNK2 kinase and subsequent activation of transcription factor c‐Jun induces expression of CHOP and C/EBPß leading to the induction of UPRmt responsive genes. PKR inhibits translation through the phosphorylating eIF2α, and is also involved in c‐Jun activation. The UPRmtsignaling components confirmed in worms are depicted in gray, the mammalian confirmed signaling components in blue, and proteins confirmed in both are shown in purple.
